Pathway: [NiFe] hydrogenase maturation
Organism: Azotobacter vinelandii

Class: Protein modification

Member: Hydrogenase maturation factor HypC, gene hypC, UniProt P31881
  Function: Involved in the maturation of [NiFe] hydrogenases. Involved in the biosynthesis of the Fe(CN)(2)CO cofactor.
  Evidence for the pathway: by similarity
Member: Hydrogenase maturation factor HypD, gene hypD, UniProt P31882
  Cofactors: [4Fe-4S] cluster
  Function: Involved in the maturation of [NiFe] hydrogenases. Involved in the biosynthesis of the Fe(CN)(2)CO cofactor.
  Evidence for the pathway: by similarity
Member: Carbamoyl dehydratase HypE, gene hypE, UniProt P40595, EC 4.2.1.-
  C-terminal S-carboxamide-L-cysteinyl-[HypE protein] + ATP = C-terminal S-cyanate-L-cysteinyl-[HypE protein] + ADP + phosphate + H(+) [RHEA:55644]
  Function: Involved in the maturation of [NiFe] hydrogenases. Along with HypF, it catalyzes the synthesis of the CN ligands of the active site iron of [NiFe]-hydrogenases. HypE catalyzes the ATP-dependent dehydration of the carboxamido group attached to its C-terminal cysteine to a cyano group.
  Evidence for the pathway: by similarity
Member: Carbamoyltransferase HypF, gene hypF, UniProt P40596, EC 6.2.-.-
  C-terminal L-cysteinyl-[HypE protein] + carbamoyl phosphate + ATP + H2O = C-terminal S-carboxamide-L-cysteinyl-[HypE protein] + AMP + phosphate + diphosphate + H(+) [RHEA:55636]
  Function: Involved in the maturation of [NiFe] hydrogenases. Along with HypE, it catalyzes the synthesis of the CN ligands of the active site iron of [NiFe]-hydrogenases. HypF functions as a carbamoyl transferase using carbamoylphosphate as a substrate and transferring the carboxamido moiety in an ATP-dependent reaction to the thiolate of the C-terminal cysteine of HypE yielding a protein-S-carboxamide.
  Evidence for the pathway: by similarity
